Curated chemical-gene interactions, Comparative Toxicogenomics Database
Organism: Rattus norvegicus

Interactions in context:
- [the compound results in increased abundance of Arsenic] which results in increased secretion of TNF protein (PMID 7537211)

Effects on cell and tissue processes:
- [the compound results in increased abundance of Arsenic] promotes the reaction [[Tetradecanoylphorbol Acetate results in increased positive regulation of superoxide anion generation] which results in increased abundance of Superoxides], in Lung, Macrophages, Alveolar (PMID 7537211)
- [[the compound results in increased abundance of Arsenic] which results in increased positive regulation of tumor necrosis factor production] which results in increased secretion of TNF protein, in Lung, Macrophages, Alveolar (PMID 7537211)

Compound: calcium arsenate (MeSH C045817)
